RHEA:26269: sirohydrochlorin cobaltochelatase

Enzyme classification: EC 4.99.1.3, sirohydrochlorin cobaltochelatase
Equation: Co-precorrin-2 + 3 H(+) = precorrin-2 + Co(2+)
Left side:
- Co-precorrin-2 [cobalt-precorrin-2(8−)]: CHEBI:60053; formula C42H38CoN4O16, charge -8; SMILES C[C@@]1(CC(=O)[O-])C2=CC3=[N+]4C(=Cc5c(CC(=O)[O-])c(CCC(=O)[O-])c6n5[Co-2]45N2C(=CC2=[N+]5C(=C(CCC(=O)[O-])C2CC(=O)[O-])C6)[C@H]1CCC(=O)[O-])[C@@](C)(CC(=O)[O-])[C@@H]3CCC(=O)[O-]
- 3 x H(+) [hydron]: CHEBI:15378; formula H, charge 1; SMILES [H+]
Right side:
- precorrin-2 [precorrin-2(7−)]: CHEBI:58827; formula C42H41N4O16, charge -7; SMILES C[C@@]1(CC(=O)[O-])/C2=C/c3[nH]c(c(CCC(=O)[O-])c3CC(=O)[O-])Cc3[nH]c(c(CC(=O)[O-])c3CCC(=O)[O-])/C=C3\[NH2+]/C(=C\C(=N2)[C@H]1CCC(=O)[O-])[C@@](C)(CC(=O)[O-])[C@@H]3CCC(=O)[O-]
- Co(2+) [cobalt(2+)]: CHEBI:48828; formula Co, charge 2; SMILES [Co+2]
Reaction SMILES (left to right): C[C@@]1(CC(=O)[O-])/C2=C/C3=C(CC(=O)[O-])C(CCC(=O)[O-])=C4CC5=C(CCC(=O)[O-])C(CC(=O)[O-])C6=[N+]5[Co-2]5(N34)N3/C(=C\6)[C@@H](CCC(=O)[O-])[C@](C)(CC(=O)[O-])/C3=C/C(=[N+]25)[C@H]1CCC(=O)[O-].[H+].[H+].[H+]>>C[C@@]1(CC(=O)[O-])/C2=C/C3=C(CC(=O)[O-])C(CCC(=O)[O-])=C(CC4=C(CCC(=O)[O-])C(CC(=O)[O-])=C(/C=C5\[NH2+]/C(=C\C(=N2)[C@H]1CCC(=O)[O-])[C@@](C)(CC(=O)[O-])[C@@H]5CCC(=O)[O-])N4)N3.[Co+2]
Status: approved, chemically balanced.

Enzymes curated in Swiss-Prot (1 proteins, 1 organisms):
- Salmonella typhimurium (strain LT2 / SGSC1412 / ATCC 700720): cbiK, Sirohydrochlorin cobaltochelatase (Q05592; curator inference; PMID:10451360, PMID:9150215)

Literature: PMID:9150215, PMID:10451360
